Plant Preparations (part 2 of 2)
Rattus norvegicus, Comparative Toxicogenomics Database, MeSH D028321

- [Estradiol co-treated with Plant Preparations] results in decreased expression of PON1 mRNA (PMID 26945725)
- Plant Preparations inhibits the reaction [Fenitrothion promotes the reaction [Vehicle Emissions results in decreased activity of PON1 protein]] (PMID 32572764)
- Plant Preparations inhibits the reaction [Fenitrothion promotes the reaction [Vehicle Emissions results in decreased expression of PON1 mRNA]] (PMID 32572764)
- Plant Preparations inhibits the reaction [Fenitrothion results in decreased activity of PON1 protein] (PMID 32572764)
- Plant Preparations inhibits the reaction [Fenitrothion results in decreased expression of PON1 mRNA] (PMID 32572764)
- Plant Preparations inhibits the reaction [Vehicle Emissions promotes the reaction [Fenitrothion results in decreased activity of PON1 protein]] (PMID 32572764)
- Plant Preparations inhibits the reaction [Vehicle Emissions promotes the reaction [Fenitrothion results in decreased expression of PON1 mRNA]] (PMID 32572764)
- Plant Preparations inhibits the reaction [Vehicle Emissions results in decreased activity of PON1 protein] (PMID 32572764)
- Plant Preparations inhibits the reaction [Vehicle Emissions results in decreased expression of PON1 mRNA] (PMID 32572764)
- Plant Preparations affects the reaction [nitrosobenzylmethylamine results in increased expression of PTGS2 mRNA] (PMID 16510608)
- Plant Preparations inhibits the reaction [nitrosobenzylmethylamine results in increased expression of PTGS2 mRNA] (PMID 16777990)
- Plant Preparations inhibits the reaction [nitrosobenzylmethylamine results in increased expression of PTGS2 protein] (PMID 16510608)
- [Estradiol co-treated with Plant Preparations] results in decreased expression of PTPRU mRNA (PMID 26945725)
- [Estradiol co-treated with Plant Preparations] results in decreased expression of RASSF6 mRNA (PMID 26945725)
- [Estradiol co-treated with Plant Preparations] results in increased expression of RBP2 mRNA (PMID 26945725)
- [Estradiol co-treated with Plant Preparations] results in increased expression of REG3B mRNA (PMID 26945725)
- [Estradiol co-treated with Plant Preparations] results in increased expression of REG3G mRNA (PMID 26945725)
- [Estradiol co-treated with Plant Preparations] results in decreased expression of RUP2 mRNA (PMID 26945725)
- Plant Preparations inhibits the reaction [Estradiol results in increased expression of S100A8 mRNA] (PMID 26945725)
- Plant Preparations inhibits the reaction [Estradiol results in increased expression of S100A9 mRNA] (PMID 26945725)
- [Estradiol co-treated with Plant Preparations] results in increased expression of S100G mRNA (PMID 26945725)
- [Estradiol co-treated with Plant Preparations] results in increased expression of SCGB1A1 mRNA (PMID 26945725)
- Plant Preparations inhibits the reaction [Diethylhexyl Phthalate results in decreased expression of SOD2 mRNA] (PMID 34197824)
- Plant Preparations inhibits the reaction [Diethylhexyl Phthalate results in increased methylation of SOD2 promoter] (PMID 34197824)
- Plant Preparations inhibits the reaction [Gentamicins results in decreased activity of SOD2 protein] (PMID 11033412)
- Plant Preparations inhibits the reaction [Cholesterol, Dietary results in increased expression of SREBF1 protein] (PMID 22579924)
- Plant Preparations inhibits the reaction [Dimethylnitrosamine results in increased expression of TGFB1 mRNA] (PMID 17724770)
- Plant Preparations inhibits the reaction [Dimethylnitrosamine results in increased expression of TIMP1 protein] (PMID 16270385)
- Plant Preparations inhibits the reaction [Dimethylnitrosamine results in increased expression of TIMP2 protein] (PMID 17348192)
- [Estradiol co-treated with Plant Preparations] results in increased expression of TMEM63C mRNA (PMID 26945725)
- [Estradiol co-treated with Plant Preparations] results in increased expression of TMPRSS11G mRNA (PMID 26945725)
- Plant Preparations inhibits the reaction [Acetaminophen results in increased expression of TNF protein] (PMID 16804966)
- Plant Preparations inhibits the reaction [Fenitrothion promotes the reaction [[Vehicle Emissions results in increased abundance of Particulate Matter] which results in increased expression of TP53 mRNA]] (PMID 33393722)
- Plant Preparations inhibits the reaction [Fenitrothion results in increased expression of TP53 mRNA] (PMID 33393722)
- Plant Preparations inhibits the reaction [[Vehicle Emissions results in increased abundance of Particulate Matter] promotes the reaction [Fenitrothion results in increased expression of TP53 mRNA]] (PMID 33393722)
- Plant Preparations inhibits the reaction [[Vehicle Emissions results in increased abundance of Particulate Matter] which results in increased expression of TP53 mRNA] (PMID 33393722)
- Plant Preparations inhibits the reaction [nitrosobenzylmethylamine results in increased expression of VEGFC mRNA] (PMID 16777990)

Effects on cell and tissue processes:
- Plant Preparations promotes the reaction [EDN1 protein results in increased artery smooth muscle contraction], in Aorta, Thoracic (PMID 23872130)
- Resveratrol inhibits the reaction [Plant Preparations promotes the reaction [EDN1 protein results in increased artery smooth muscle contraction]], in Aorta, Thoracic (PMID 23872130)
- Plant Preparations inhibits the reaction [[Fenitrothion co-treated with Vehicle Emissions] results in increased cardiac muscle hypertrophy], in Fetus, Myocytes, Cardiac (PMID 32572764)
- Plant Preparations inhibits the reaction [Fenitrothion results in increased cardiac muscle hypertrophy], in Fetus, Myocytes, Cardiac (PMID 32572764)
- Plant Preparations inhibits the reaction [Vehicle Emissions results in increased cardiac muscle hypertrophy], in Fetus, Myocytes, Cardiac (PMID 32572764)
- Plant Preparations affects the reaction [[1,2-Dimethylhydrazine co-treated with Trinitrobenzenesulfonic Acid] affects cell population proliferation], in Colon (PMID 30194994)
- Plant Preparations affects cellular component organization, in Pancreas, Acinar Cells (PMID 18041736)
- Plant Preparations results in increased cellular lipid catabolic process, in Liver (PMID 24973489)
- Plant Preparations inhibits the reaction [Fenitrothion promotes the reaction [[Vehicle Emissions results in increased abundance of Particulate Matter] which results in increased cellular response to DNA damage stimulus]], in Fetus, Kidney (PMID 33393722)
- Plant Preparations inhibits the reaction [Fenitrothion promotes the reaction [Vehicle Emissions results in increased cellular response to DNA damage stimulus]], in Fetus, Myocardium (PMID 32572764)
- Plant Preparations inhibits the reaction [Fenitrothion results in increased cellular response to DNA damage stimulus], in Fetus, Myocardium (PMID 32572764)
- Plant Preparations inhibits the reaction [Fenitrothion results in increased cellular response to DNA damage stimulus], in Fetus, Kidney (PMID 33393722)
- Plant Preparations inhibits the reaction [Vehicle Emissions promotes the reaction [Fenitrothion results in increased cellular response to DNA damage stimulus]], in Fetus, Myocardium (PMID 32572764)
- Plant Preparations inhibits the reaction [[Vehicle Emissions results in increased abundance of Particulate Matter] promotes the reaction [Fenitrothion results in increased cellular response to DNA damage stimulus]], in Fetus, Kidney (PMID 33393722)
- Plant Preparations inhibits the reaction [[Vehicle Emissions results in increased abundance of Particulate Matter] which results in increased cellular response to DNA damage stimulus], in Fetus, Kidney (PMID 33393722)
- Plant Preparations inhibits the reaction [Vehicle Emissions results in increased cellular response to DNA damage stimulus], in Fetus, Myocardium (PMID 32572764)
- Plant Preparations affects cholesterol homeostasis, in Plasma (PMID 23872130)
- Resveratrol inhibits the reaction [Plant Preparations affects cholesterol homeostasis], in Plasma (PMID 23872130)
- [Plant Preparations co-treated with Minerals co-treated with ferric oxide co-treated with Zinc Oxide] inhibits the reaction [Streptozocin affects creatinine metabolic process], in Urine (PMID 22116744)
- Plant Preparations results in increased detection of oxidative stress, in Serum (PMID 27697540)
- Plant Preparations affects glucose homeostasis, in Plasma (PMID 23872130)
- Resveratrol inhibits the reaction [Plant Preparations affects glucose homeostasis], in Plasma (PMID 23872130)
- Plant Preparations results in decreased glucuronosyltransferase activity, in Liver (PMID 27697540)
- Plant Preparations results in increased glucuronosyltransferase activity, in Liver (PMID 27697540)
- [Plant Preparations co-treated with Minerals co-treated with ferric oxide co-treated with Zinc Oxide] inhibits the reaction [Streptozocin results in increased glutathione biosynthetic process], in Kidney (PMID 22116744)
- Plant Preparations inhibits the reaction [Cadmium results in decreased glutathione biosynthetic process], in Heart (PMID 22995158)
- Plant Preparations results in decreased glutathione biosynthetic process, in Liver (PMID 24973489)
- Plant Preparations inhibits the reaction [[Fenitrothion affects glutathione metabolic process] which results in decreased abundance of Glutathione], in Fetus, Kidney (PMID 33393722)
- Plant Preparations inhibits the reaction [Fenitrothion promotes the reaction [[[Vehicle Emissions results in increased abundance of Particulate Matter] which affects glutathione metabolic process] which results in decreased abundance of Glutathione]], in Fetus, Kidney (PMID 33393722)
- Plant Preparations inhibits the reaction [[Vehicle Emissions results in increased abundance of Particulate Matter] promotes the reaction [[Fenitrothion affects glutathione metabolic process] which results in decreased abundance of Glutathione]], in Fetus, Kidney (PMID 33393722)
- Plant Preparations inhibits the reaction [[[Vehicle Emissions results in increased abundance of Particulate Matter] which affects glutathione metabolic process] which results in decreased abundance of Glutathione], in Fetus, Kidney (PMID 33393722)
- [Cadmium co-treated with Plant Preparations] results in decreased glutathione peroxidase activity, in Heart (PMID 22995158)
- Plant Preparations inhibits the reaction [Fenitrothion promotes the reaction [[Vehicle Emissions results in increased abundance of Particulate Matter] which results in decreased glutathione peroxidase activity]], in Fetus, Kidney (PMID 33393722)
- Plant Preparations inhibits the reaction [Fenitrothion results in decreased glutathione peroxidase activity], in Fetus, Kidney (PMID 33393722)
- Plant Preparations inhibits the reaction [[Vehicle Emissions results in increased abundance of Particulate Matter] which results in decreased glutathione peroxidase activity], in Fetus, Kidney (PMID 33393722)
- Plant Preparations results in increased glutathione peroxidase activity, in Liver (PMID 24973489, 27697540)
- Plant Preparations inhibits the reaction [Fenitrothion promotes the reaction [[Vehicle Emissions results in increased abundance of Particulate Matter] which results in decreased glutathione transferase activity]], in Fetus, Kidney (PMID 33393722)
- Plant Preparations inhibits the reaction [Fenitrothion results in decreased glutathione transferase activity], in Fetus, Kidney (PMID 33393722)
- Plant Preparations inhibits the reaction [[Vehicle Emissions results in increased abundance of Particulate Matter] which results in decreased glutathione transferase activity], in Fetus, Kidney (PMID 33393722)
- Plant Preparations results in decreased glutathione transferase activity, in Liver (PMID 24973489, 27697540)
- Plant Preparations inhibits the reaction [p-Methoxy-N-methylphenethylamine results in increased histamine secretion], in Peritoneal Cavity, Mast Cells, Cells, Cultured (PMID 24131540)
- [Plant Preparations co-treated with Minerals co-treated with ferric oxide co-treated with Zinc Oxide] inhibits the reaction [Streptozocin results in increased lipid catabolic process], in Kidney (PMID 22116744)
- Plant Preparations inhibits the reaction [Cadmium results in increased lipid catabolic process], in Serum (PMID 22995158)
- Plant Preparations inhibits the reaction [[Fenitrothion affects lipid catabolic process] which results in increased abundance of Malondialdehyde], in Fetus, Kidney (PMID 33393722)
- Plant Preparations inhibits the reaction [Fenitrothion promotes the reaction [[[Vehicle Emissions results in increased abundance of Particulate Matter] which affects lipid catabolic process] which results in increased abundance of Malondialdehyde]], in Fetus, Kidney (PMID 33393722)
- Plant Preparations inhibits the reaction [lead acetate results in increased lipid catabolic process], in Cerebrum (PMID 30703413)
- Plant Preparations inhibits the reaction [lead acetate results in increased lipid catabolic process], in Cerebellum (PMID 30703413)
- Plant Preparations inhibits the reaction [[Vehicle Emissions results in increased abundance of Particulate Matter] promotes the reaction [[Fenitrothion affects lipid catabolic process] which results in increased abundance of Malondialdehyde]], in Fetus, Kidney (PMID 33393722)
- Plant Preparations inhibits the reaction [[[Vehicle Emissions results in increased abundance of Particulate Matter] which affects lipid catabolic process] which results in increased abundance of Malondialdehyde], in Fetus, Kidney (PMID 33393722)
- [Plant Preparations co-treated with alpha-Tocopherol] results in decreased membrane lipid catabolic process, in Brain (PMID 16261993)
- Plant Preparations inhibits the reaction [Dietary Fats affects multicellular organism aging], in Myocytes, Cardiac (PMID 30240538)
- Plant Preparations inhibits the reaction [[Dietary Fats affects multicellular organism aging] which results in increased expression of GATA4 protein modified form], in Myocytes, Cardiac (PMID 30240538)
- Plant Preparations inhibits the reaction [[Dietary Fats affects multicellular organism aging] which results in increased expression of GSN protein], in Myocytes, Cardiac (PMID 30240538)
- Plant Preparations inhibits the reaction [[Dietary Fats affects multicellular organism aging] which results in increased expression of TGFB1 protein], in Myocytes, Cardiac (PMID 30240538)
- Plant Preparations inhibits the reaction [[Dietary Fats affects multicellular organism aging] which results in increased positive regulation of p38MAPK cascade], in Myocytes, Cardiac (PMID 30240538)
- Plant Preparations inhibits the reaction [[Fenitrothion affects nitric oxide metabolic process] which results in increased abundance of Nitric Oxide], in Fetus, Kidney (PMID 33393722)
- Plant Preparations inhibits the reaction [Fenitrothion promotes the reaction [[[Vehicle Emissions results in increased abundance of Particulate Matter] which affects nitric oxide metabolic process] which results in increased abundance of Nitric Oxide]], in Fetus, Kidney (PMID 33393722)
- Plant Preparations inhibits the reaction [[Vehicle Emissions results in increased abundance of Particulate Matter] promotes the reaction [[Fenitrothion affects nitric oxide metabolic process] which results in increased abundance of Nitric Oxide]], in Fetus, Kidney (PMID 33393722)
- Plant Preparations inhibits the reaction [[[Vehicle Emissions results in increased abundance of Particulate Matter] which affects nitric oxide metabolic process] which results in increased abundance of Nitric Oxide], in Fetus, Kidney (PMID 33393722)
- Plant Preparations results in increased positive regulation of cardiac muscle contraction, in Heart Ventricles (PMID 30240538)
- Plant Preparations inhibits the reaction [9,10-Dimethyl-1,2-benzanthracene promotes the reaction [Estradiol results in increased positive regulation of cell population proliferation]], in Uterus (PMID 26945725)
- Plant Preparations inhibits the reaction [2-amino-1-methyl-6-phenylimidazo(4,5-b)pyridine affects positive regulation of cysteine-type endopeptidase activity involved in apoptotic process], in Colon (PMID 23466459)
- Plant Preparations inhibits the reaction [Dietary Fats results in increased positive regulation of p38MAPK cascade], in Heart (PMID 30240538)
- Plant Preparations affects the reaction [Fenitrothion promotes the reaction [Vehicle Emissions results in increased protein oxidation]], in Fetus, Myocardium (PMID 32572764)
- Plant Preparations affects the reaction [Fenitrothion results in increased protein oxidation], in Fetus, Myocardium (PMID 32572764)
- Plant Preparations affects the reaction [Vehicle Emissions promotes the reaction [Fenitrothion results in increased protein oxidation]], in Fetus, Myocardium (PMID 32572764)
- Plant Preparations affects the reaction [Vehicle Emissions results in increased protein oxidation], in Fetus, Myocardium (PMID 32572764)
- Plant Preparations inhibits the reaction [Cadmium results in increased protein oxidation], in Heart (PMID 22995158)
- [Plant Preparations co-treated with Minerals co-treated with ferric oxide co-treated with Zinc Oxide] inhibits the reaction [Streptozocin affects regulation of glomerular filtration], in Kidney (PMID 22116744)
- Plant Preparations inhibits the reaction [Acetylcholine results in increased relaxation of vascular associated smooth muscle], in Aorta, Thoracic (PMID 23872130)
- Resveratrol inhibits the reaction [Plant Preparations inhibits the reaction [Acetylcholine results in increased relaxation of vascular associated smooth muscle]], in Aorta, Thoracic (PMID 23872130)
- Plant Preparations inhibits the reaction [1-Methyl-4-phenylpyridinium results in increased release of cytochrome c from mitochondria], in PC12 Cells (PMID 24875324)
- Plant Preparations results in decreased response to insulin, in Aorta, Thoracic (PMID 23872130)
- Resveratrol inhibits the reaction [Plant Preparations results in decreased response to insulin], in Aorta, Thoracic (PMID 23872130)
- [Cadmium co-treated with Plant Preparations] results in increased superoxide dismutase activity, in Heart (PMID 22995158)
- Plant Preparations affects the reaction [Fenitrothion results in increased superoxide dismutase activity], in Fetus, Myocardium (PMID 32572764)
- Plant Preparations affects the reaction [Vehicle Emissions promotes the reaction [Fenitrothion results in increased superoxide dismutase activity]], in Fetus, Myocardium (PMID 32572764)
- [Plant Preparations co-treated with Minerals co-treated with ferric oxide co-treated with Zinc Oxide] inhibits the reaction [Streptozocin results in increased superoxide dismutase activity], in Kidney (PMID 22116744)
- [Plant Preparations co-treated with Vehicle Emissions] affects superoxide dismutase activity, in Fetus, Myocardium (PMID 32572764)
- Plant Preparations inhibits the reaction [Fenitrothion promotes the reaction [[Vehicle Emissions results in increased abundance of Particulate Matter] which results in decreased superoxide dismutase activity]], in Fetus, Kidney (PMID 33393722)
- Plant Preparations inhibits the reaction [Fenitrothion results in decreased superoxide dismutase activity], in Fetus, Kidney (PMID 33393722)
- Plant Preparations inhibits the reaction [lead acetate results in decreased superoxide dismutase activity], in Cerebrum (PMID 30703413)
- Plant Preparations inhibits the reaction [lead acetate results in decreased superoxide dismutase activity], in Cerebellum (PMID 30703413)
- Plant Preparations inhibits the reaction [[Vehicle Emissions results in increased abundance of Particulate Matter] promotes the reaction [Fenitrothion results in decreased superoxide dismutase activity]], in Fetus, Kidney (PMID 33393722)
- Plant Preparations inhibits the reaction [[Vehicle Emissions results in increased abundance of Particulate Matter] which results in decreased superoxide dismutase activity], in Fetus, Kidney (PMID 33393722)
- Plant Preparations results in decreased superoxide dismutase activity, in Liver (PMID 24973489, 27697540)
- Plant Preparations results in increased superoxide dismutase activity, in Liver (PMID 27697540)
- Plant Preparations inhibits the reaction [[Diethylhexyl Phthalate affects testosterone biosynthetic process] which results in decreased abundance of Testosterone], in Serum (PMID 34197824)
- Plant Preparations affects toxin transport, in Colon (PMID 23466459)
- Plant Preparations affects triglyceride homeostasis, in Plasma (PMID 23872130)
- Resveratrol inhibits the reaction [Plant Preparations affects triglyceride homeostasis], in Plasma (PMID 23872130)
- Plant Preparations affects zymogen granule, in Pancreas (PMID 18041736)
